PRKN: pathway-derived functional interactions
Reactome functional interaction network. Organism: Homo sapiens.

- PRKN acts on [activation, catalysis, same complex, shared input] SNCAIP.
- PRKN acts on [activation, same complex, shared input] SNCA.
- PRKN acts on [catalysis, same complex, same reaction, shared input] UBE2L3.
- PRKN acts on [catalysis, same complex, shared input] RPS27A, UBA52, UBB, UBC, UBE2N, UBE2V1.
- PRKN acts on [catalysis, shared input] UBE2D2, UBE2D3.
- PRKN acts on [catalysis] CCNE1, CCNE2.
- PRKN is acted on by [catalysis] PINK1, PSMA3, PSMA5, PSMA6, PSMB10, STUB1, UBE2L6.
- PRKN is functionally linked, without direction, to [same complex, shared input] ARL13B, ATXN3, CASK, CETN1, GPR37, IFT88, MFN2, PARK7, PCNT, RIPK3, SEPTIN5, TH, TOMM20.
- PRKN is functionally linked, without direction, to [same complex] CFTR, CUL1.
- PRKN is inhibited by (-) [inhibition] HSPA1B, HSPA1L, HSPA2, HSPA5, HSPA6, HSPA8, HSPA9.